CMP-N-acetylneuraminate biosynthesis I (eukaryotes)

7 reactions in ModelSEED biochemistry, ordered through shared intermediates.

1. ATP:N-acyl-D-mannosamine 6-phosphotransferase (rxn01951): ATP + N-Acetyl-D-mannosamine <=> ADP + H+ + N-Acetylmannosamine 6-phosphate. EC 2.7.1.60
2. phosphoenolpyruvate:N-acetyl-D-mannosamine-6-phosphate C-(1-carboxyvinyl)transferase (phosphate-hydrolysing, 2-carboxy-2-oxoethyl-forming) (rxn03064): H2O + Phosphoenolpyruvate + N-Acetylmannosamine 6-phosphate => Phosphate + N-Acetylneuraminate 9-phosphate. EC 2.5.1.56, 2.5.1.57
3. N-Acetylneuraminate 9-phosphate phosphohydrolase (rxn15257): H2O + N-Acetylneuraminate 9-phosphate => Phosphate + N-Acetyl-beta-neuraminate. EC 3.1.3.29; dG'0 -2.9 +/- 0.3 kcal/mol (eQuilibrator)
4. CTP:N-acetylneuraminate cytidylyltransferase (rxn15146): CTP + N-Acetyl-beta-neuraminate => PPi + CMP-N-acetylneuraminate. EC 2.7.7.43
5. RXN-9987.c (rxn25962): H2O + UDP-N-acetylglucosamine => UDP + H+ + N-acetyl-beta-D-mannosamine. EC 5.1.3.14
6. NANK-RXN.c (rxn20272): ATP + N-acetyl-beta-D-mannosamine <=> ADP + H+ + N-Acetylmannosamine 6-phosphate. EC 2.7.1.60; dG'0 -1.9 +/- 0.8 kcal/mol (eQuilibrator)
7. UDP-N-acetylglucosamine 2-epimerase (ambiguous) (rxn45082): H2O + UDP-N-acetylglucosamine => UDP + H+ + N-acetyl-alphaD-mannosamine. EC 3.2.1.183

Classes: CMP-N-acetylneuraminate Biosynthesis; CMP-sugar Biosynthesis; Sugar Nucleotide Biosynthesis; Sugar Biosynthesis; Carbohydrate Biosynthesis

Contained in: superpathway of CMP-sialic acids biosynthesis